mitogen-activated protein kinase 3
KEGG ortholog K20536
Symbol: MPK3
EC: 2.7.11.24

Pathways
MAPK signaling pathway - plant (map04016)
Plant hormone signal transduction (map04075)
Plant-pathogen interaction (map04626)

Functional classification
KEGG Orthology (KO) > Brite Hierarchies > Protein families: metabolism > Protein kinases
Enzymes > 2. Transferases > 2.7  Transferring phosphorus-containing groups > 2.7.11  Protein-serine/threonine kinases > 2.7.11.24  mitogen-activated protein kinase
Protein kinases > Serine/threonine kinases: CMGC group > MAPK family [OT]

Genes in model organisms
Arabidopsis thaliana (thale cress): MPK3
Oryza sativa japonica (Japanese rice): BIMK1

Cross-references
GO: 0004707

References
Mizoguchi T et al. ATMPKs: a gene family of plant MAP kinases in Arabidopsis thaliana. FEBS Lett 336:440-4 (1993) PMID:8282107
Wang H et al. Stomatal development and patterning are regulated by environmentally responsive mitogen-activated protein kinases in Arabidopsis. Plant Cell 19:63-73 (2007) doi:10.1105/tpc.106.048298
